NDUFA4 (Homo sapiens): relations recorded in Comparative Toxicogenomics Database
This database curates links between chemicals and genes. Its gene-to-gene pairs are inferred by rule, often only because both genes are linked to the same chemical, so the cited papers may not show a direct effect.

NDUFA4 has its expression controlled by FGF2 [PMID 37664457]; PON1 [PMID 21673326].
NDUFA4 has its state changed by AQP7 [PMID 11972053, 32406909]; AQP9 [PMID 11972053, 19341753, 32406909]; AS3MT [PMID 28537708, 32406909]; CTSL [PMID 23968587, 32406909]; GSTO1 [PMID 16930657, 32406909]; PNP [PMID 12928150, 19248796, 32406909]; SLCO1B1 [PMID 16479312, 32406909].
NDUFA4 is affected by 17beta-estradiol [PMID 23019147]; 3-chloropropane-1,2-diol [PMID 27732882, 28522335, 30107153]; 4,4'-sulfonyldiphenol [PMID 34186270]; 5-fluorouracil [PMID 34151400]; Arsenic Trioxide [PMID 20458559]; Bisphenol B [PMID 34186270]; CGP 52608 [PMID 28238834]; Selenium [PMID 19244175]; aflatoxin B1 [PMID 27153756]; all-trans-retinoic acid [PMID 33167477]; arsenite(3-) [PMID 32406909]; atrazine [PMID 22378314, 22982499]; azoxystrobin [PMID 33512557]; bisphenol A [PMID 34186270, 37567409]; bisphenol F [PMID 34186270]; cadmium atom [PMID 35301059]; chloropicrin [PMID 26352163]; cisplatin [PMID 27594783]; cyclosporin A [PMID 25562108]; dicrotophos [PMID 28302478]; disodium selenite [PMID 18175754]; diuron [PMID 35967413]; doxorubicin [PMID 26873546, 29385562, 29803840]; ivermectin [PMID 32959892]; lipopolysaccharide [PMID 31059760].
NDUFA4 is affected by ozone [PMID 35430440]; paracetamol [PMID 31059760]; paraquat [PMID 35182771]; picoxystrobin [PMID 33512557]; quercetin [PMID 15309432]; rotenone [PMID 18191903, 33512557]; sodium arsenite [PMID 29361514, 34032870]; thapsigargin [PMID 22378314]; tunicamycin [PMID 22378314].
NDUFA4 is in a complex with G3BP1; RORA.